Pathway figure: Proposed PAT biosynthetic pathway
Paper: PapA3 Is an Acyltransferase Required for Polyacyltrehalose Biosynthesis  in Mycobacterium  tuberculosis. Stavroula K. Hatzios, et al. J Biol Chem. 2009 May 8;284(19):12745-12751. PMC2676004, F5

Caption: Proposed PAT biosynthetic pathway. PapA3 first acylates the 2-position of one of the glucose residues of trehalose with a palmitoyl group to form T2P. A mycolipenoyl group, synthesized by Pks3/4, is then transferred to the 3-position of T2P by PapA3 to generate 2,3-diacyltrehalose. 2,3-Diacyltrehalose may either be transported to the cell surface or serve as a biosynthetic intermediate that is further elaborated with mycolipenic acids to give PAT.
